Organism: Homo sapiens

Regulation collected from pathway and interaction resources:
- CDK1 (Cyclin-dependent kinase 1) activates [this gene product] [HPRD, HPRD-phos, PhosphoPoint, PhosphoSite, SIGNOR, Sparser, dbPTM, iPTMnet, phosphoELM; PMID 15368451, 18669648, 19007248, 19415658, 20068231, 9524113, 16083285, 10623656]
- PRKCE (Protein kinase C epsilon type) acts on [this gene product] [BEL-Large-Corpus, HINT, HPRD, HPRD-phos, PhosphoPoint, PhosphoSite, SIGNOR, iPTMnet, phosphoELM; PMID 1374067, 15368451, 7523419, 17924679, 18669648, 19007248, 20068231, 15212693]
- RPS6KA3 (Ribosomal protein S6 kinase alpha-3) acts on [this gene product] [HINT, HPRD, HPRD-phos, PhosphoPoint, PhosphoSite, SIGNOR, Sparser, iPTMnet, phosphoELM; PMID 1374067, 7523419, 17924679, 18669648, 19007248, 20068231, 15368451, 23936765]
- CAMK2A (Calcium/calmodulin-dependent protein kinase type II subunit alpha) acts on [this gene product] [HINT, HPRD, HPRD-phos, PhosphoPoint, PhosphoSite, SIGNOR, iPTMnet, phosphoELM; PMID 1374067, 7523419, 17924679, 18669648, 19007248, 20068231, 15368451]
- CAMK2G (Calcium/calmodulin-dependent protein kinase type II subunit gamma) acts on [this gene product] [PhosphoPoint, PhosphoSite, dbPTM; PMID 1374067, 15368451, 7523419, 16424149, 17924679, 18669648, 19007248]
- PRKCA (Protein kinase C alpha type) acts on [this gene product] [HINT, HPRD, HPRD-phos, PhosphoPoint, PhosphoSite, SIGNOR, iPTMnet, phosphoELM; PMID 1374067, 7523419, 17924679, 18669648, 19007248, 20068231, 15368451]
- CAMK4 (Calcium/calmodulin-dependent protein kinase type IV) acts on [this gene product] [PhosphoNetworks, dbPTM; PMID 15368451, 16424149, 17924679, 18669648, 19007248, 7523419]
- CASP3 (Caspase-3) activates [this gene product] [HINT, HPRD, SPIKE, Wang; PMID 11356849, 12235123, 9298992, 16189514]
- CAMK1 (Calcium/calmodulin-dependent protein kinase type 1) acts on [this gene product] [HPRD, PhosphoPoint, PhosphoSite, SIGNOR, iPTMnet, phosphoELM; PMID 1374067, 15368451, 7523419]
- CAMK2B (Calcium/calmodulin-dependent protein kinase type II subunit beta) acts on [this gene product] [PhosphoPoint, PhosphoSite; PMID 1374067, 15368451, 7523419]
- CAMK2D (Calcium/calmodulin-dependent protein kinase type II subunit delta) acts on [this gene product] [PhosphoPoint, PhosphoSite; PMID 1374067, 15368451, 7523419]
- RPS6KB2 (Ribosomal protein S6 kinase beta-2) acts on [this gene product] [HPRD, PhosphoNetworks, PhosphoPoint, PhosphoSite, iPTMnet, phosphoELM; PMID 1374067, 15368451, 7523419]
- MAPK14 (Mitogen-activated protein kinase 14) acts on [this gene product] [HPRD, PhosphoPoint, SPIKE; PMID 11788583, 16189514]
- AR (Androgen receptor) activates [this gene product] [SPIKE; PMID 17721441]
- CASP6 (Caspase-6) activates [this gene product] [HPRD, Wang; PMID 9298992]
- EGFR (Epidermal growth factor receptor) acts on [this gene product] [CancerCellMap, HPRD, NetPath, PhosphoPoint, Wang; PMID 12577067]
- RAF1 (RAF proto-oncogene serine/threonine-protein kinase) acts on [this gene product] [HPRD, PhosphoPoint, SPIKE; PMID 15314064]
- RARA (Retinoic acid receptor alpha) acts on [this gene product] [SPIKE; PMID 7667273]
- Signalling regulators without a cited paper, each activates [this gene product]: GAB2 [Cui2007, Wang]
- Signalling regulators without a cited paper, each acts on [this gene product]: MAPKAPK2 [HPRD, PhosphoSite, iPTMnet, phosphoELM]; PRKCB, PRKCD, PRKCG [HPRD, PhosphoSite, phosphoELM]
- SP1 (Transcription factor Sp1) induces transcription of [this gene product] [DoRothEA-A, ExTRI, GEREDB, HTRI, HTRIdb, ReMap, RegNetwork, TRED, TRRUST, DoRothEA confidence A; PMID 10094831, 7537848]
- AR (Androgen receptor) induces transcription of [this gene product] [DoRothEA-reviews, TFactS, DoRothEA confidence A; PMID 11867260]
- BRCA1 (Breast cancer type 1 susceptibility protein) induces transcription of [this gene product] [TRRUST; PMID 15831101]
- CTBP1 (C-terminal-binding protein 1) represses transcription of [this gene product] [TRRUST; PMID 15831101]
- E2F4 (Transcription factor E2F4) regulates transcription of [this gene product] [HTRIdb; PMID 17531812]
- Transcription factors without a cited paper, each regulates transcription of [this gene product]: ESR1 [ENCODE-proximal, KEGG, PAZAR, ReMap, DoRothEA confidence A]
- Small molecules without a cited paper, each acts on [this gene product]: 5746 [CancerDrugsDB]
- Phosphorylation at Ser34 by CDK1 [HPRD, KEA, PhosphoSite, SIGNOR, Sparser, dbPTM, phosphoELM; PMID 15368451, 18669648, 19007248, 19415658, 20068231, 9524113, 16083285, 10623656]
- Phosphorylation at Ser53 by PRKCE [BEL-Large-Corpus, HPRD, KEA, PhosphoSite, SIGNOR, phosphoELM; PMID 1374067, 17924679, 18669648, 19007248, 20068231, 7523419, 15368451, 15212693]; RPS6KA3 [HPRD, KEA, PhosphoSite, SIGNOR, Sparser, phosphoELM; PMID 1374067, 17924679, 18669648, 19007248, 20068231, 7523419, 15368451, 23936765]; CAMK2G [KEA, dbPTM; PMID 1374067, 15368451, 7523419, 16424149, 17924679, 18669648, 19007248]; CAMK4 [KEA, dbPTM; PMID 1374067, 15368451, 7523419, 16424149, 17924679, 18669648, 19007248]; CAMK2A [HPRD, KEA, PhosphoSite, SIGNOR, phosphoELM; PMID 1374067, 17924679, 18669648, 19007248, 20068231, 7523419, 15368451]; PRKCA [HPRD, KEA, PhosphoSite, SIGNOR, phosphoELM; PMID 1374067, 17924679, 18669648, 19007248, 20068231, 7523419, 15368451]; CAMK1 [HPRD, KEA, PhosphoSite, SIGNOR, phosphoELM; PMID 1374067, 15368451, 7523419]; RPS6KB2 [HPRD, KEA, PhosphoNetworks, PhosphoSite, phosphoELM; PMID 1374067, 15368451, 7523419]; CAMK2B [KEA; PMID 1374067, 15368451, 7523419]; CAMK2D [KEA; PMID 1374067, 15368451, 7523419]; MAPKAPK2 [HPRD, PhosphoSite, phosphoELM]; PRKCB [HPRD, PhosphoSite, phosphoELM]; PRKCG [HPRD, PhosphoSite, phosphoELM]; PRKCD [HPRD, PhosphoSite, phosphoELM]
- Binding partners, no direction known: CBL [DIP, HPRD; PMID 9367879]; CCDC85B [HPRD, SPIKE; PMID 16189514]; COL17A1 [HPRD, Lit-BM-17; PMID 10022517]; DEDD [HPRD, SPIKE; PMID 12235123, 16189514]; DNAJB6 [HPRD, IntAct, Lit-BM-17, SPIKE; PMID 10954706, 16189514]; DSP [DIP, HINT; PMID 9261168, 35271311]; EXOC8 [HPRD, SPIKE; PMID 16189514]; GOLGA2 [HINT, IntAct; PMID 25910212, 25416956, 31515488]; GRB2 [DOMINO, NetPath, SPIKE, Wang; PMID 12577067, 17145710]; HGS [HINT, HPRD, HuRI, IntAct, SPIKE; PMID 25910212, 26871637, 16189514, 32296183, 16713569]; IKBKG [InnateDB, Lit-BM-17; PMID 21988832]; KRT15 [HPRD, SPIKE; PMID 16189514]; KRT5 [BioGRID, HINT, HPRD; PMID 9786957, 36949045]; KRT6C [HuRI, IntAct; PMID 30021884, 32296183]; KRT8 [DIP, HINT, HPRD, HuRI, IntAct, Lit-BM-17, SPIKE; PMID 8576158, 10852826, 10954706, 11684708, 15731013, 9630597, 14756564, 21988832, 30021884, 32296183, 17145710]; LDOC1 [HPRD, SPIKE; PMID 16189514]; NME7 [HPRD, HuRI, IntAct, SPIKE; PMID 16189514, 32296183]; PIAS2 [Cui2007, Wang]; PIK3CB [Cui2007, Wang]; PIK3CD [Cui2007, Wang]; PIK3R2 [Cui2007, Wang]; PIK3R3 [Cui2007, Wang]; PNN [HPRD, Lit-BM-17; PMID 10809736]; PTPN11 [Cui2007, NetPath, Wang; PMID 12577067]; PTPN5 [Cui2007, Wang]; PTPN6 [Cui2007, Wang]; RHPN2 [HPRD, SPIKE; PMID 12473120, 16189514]; SHC1 [HPRD, NetPath, SPIKE; PMID 12577067, 17145710]; STAT5B [Cui2007, Wang]; TCF7L2 [Cui2007, Wang]
- Binding partners, no direction known: TCHP [HINT, HPRD; PMID 15731013, 15731014]; TSG101 [HuRI, IntAct; PMID 19549727, 32296183]; TUBG1 [HPRD, MPPI; PMID 10444072]; TUBGCP4 [HPRD, SPIKE; PMID 16189514]; YWHAB [HPRD, SPIKE; PMID 9524113, 16189514]; YWHAE [HPRD, SPIKE; PMID 9524113, 16189514]; YWHAG [HINT, HPRD, IntAct, SPIKE; PMID 35271311, 36931259, 9524113, 20936779, 16189514]; YWHAH [HINT, HPRD; PMID 36931259, 9524113]; YWHAQ [BioGRID, HINT, Lit-BM-17; PMID 9524113, 10954706, 36931259, 20618440]; YWHAZ [HINT, HPRD, IntAct, SPIKE; PMID 15314064, 19357195, 11917136, 9524113]

Intercellular roles and location: ecm, extracellular, intracellular
NetPath pathways: Epidermal growth factor receptor (EGFR)

Target: KRT18
Identifier: P05783
Protein name: Keratin, type I cytoskeletal 18